A compound

Properties:
- Formula: C42H46N4O16
- Exact mass: 862.2909
- Mol weight: 862.83

Reactions:
- Siroheme + 2 H+ <=> Fe2+ + this compound (R02864, EC 4.99.1.4)
- Precorrin 2 + NAD+ <=> this compound + NADH + H+ (R03947, EC 1.3.1.76)
- 2 S-Adenosyl-L-methionine + Uroporphyrin III <=> 2 S-Adenosyl-L-homocysteine + this compound (R03950, EC 2.1.1.107)
- this compound + Cobalt ion <=> Cobalt-sirohydrochlorin + 2 H+ (R05807, EC 4.99.1.3)
- this compound + Nickel(2+) <=> Nickel-sirohydrochlorin + 2 H+ (R11626, EC 4.99.1.11)

Pathways:
- Porphyrin metabolism (map00860)
- Metabolic pathways (map01100)
- Biosynthesis of secondary metabolites (map01110)
- Microbial metabolism in diverse environments (map01120)
- Biosynthesis of cofactors (map01240)

Modules:
- Coenzyme F430 biosynthesis, sirohydrochlorin => coenzyme F430 (M00836)
- Siroheme biosynthesis, glutamyl-tRNA => siroheme (M00846)
- Cobalamin biosynthesis, anaerobic, uroporphyrinogen III => this compound => cobyrinate a,c-diamide (M00924)

This compound is Sirohydrochlorin.
KEGG compound C05778

Cross-references:
- CAS: 65207-12-7
- PubChem: 8073
- KNApSAcK: C00007315
- NIKKAJI: J18.481K
